# CDC2-CCNA2-CDK2 complex

Organism: Homo sapiens

## Subunits
Cyclin-A2 (CCNA2, UniProt P20248). Essential for the control of the cell cycle at the G1/S (start) and the G2/M (mitosis) transitions.
Cell division protein kinase 1 (CDK1, UniProt P06493), EC 2.7.11.22; 2.7.11.23. Plays a key role in the control of the eukaryotic cell cycle. It is required in higher cells for entry into S-phase and mitosis. p34 is a component of the kinase complex that phosphorylates the repetitive C-terminus of RNA polymerase II
Cyclin-dependent kinase 2 (CDK2, UniProt P24941), EC 2.7.11.22. Serine/threonine-protein kinase involved in the control of the cell cycle; essential for meiosis, but dispensable for mitosis. Phosphorylates CTNNB1, USP37, p53/TP53, NPM1, CDK7, RB1, BRCA2, MYC, NPAT, EZH2. Triggers duplication of centrosomes and DNA. Acts at the G1-S transition to promote the E2F transcriptional program and the initiation of DNA synthesis, and modulates G2 progression; controls the timing of entry into mitosis/meiosis by controlling the subsequent activation of cyclin B/CDK1 by phosphorylation, and coordinates the activation of cyclin B/CDK1 at the centrosome and in the nucleus. Crucial role in orchestrating a fine balance between cellular proliferation, cell death, and DNA repair in human embryonic stem cells (hESCs). Activity of CDK2 is maximal during S phase and G2; activated by interaction with cyclin E during the early stages of DNA synthesis to permit G1-S transition, and subsequently activated by cyclin A2 (cyclin A1 in germ cells) during the late stages of DNA replication to drive the transition from S phase to mitosis, the G2 phase. EZH2 phosphorylation promotes H3K27me3 maintenance and epigenetic gene silencing. Phosphorylates CABLES1 (By similarity). Cyclin E/CDK2 prevents oxidative stress-mediated Ras-induced senescence by phosphorylating MYC. Involved in G1-S phase DNA damage checkpoint that prevents cells with damaged DNA from initiating mitosis; regulates homologous recombination-dependent repair by phosphorylating BRCA2, this phosphorylation is low in S phase when recombination is active, but increases as cells progress towards mitosis. In response to DNA damage, double-strand break repair by homologous recombination a reduction of CDK2-mediated BRCA2 phosphorylation. Phosphorylation of RB1 disturbs its interaction with E2F1. NPM1 phosphorylation by cyclin E/CDK2 promotes its dissociates from unduplicated centrosomes, thus initiating centrosome duplication. Cyclin E/CDK2-mediated phosphorylation of NPAT at G1-S transition and until prophase stimulates the NPAT-mediated activation of histone gene transcription during S phase. Required for vitamin D-mediated growth inhibition by being itself inactivated. Involved in the nitric oxide- (NO) mediated signaling in a nitrosylation/activation-dependent manner. USP37 is activated by phosphorylation and thus triggers G1-S transition. CTNNB1 phosphorylation regulates insulin internalization. Phosphorylates FOXP3 and negatively regulates its transcriptional activity and protein stability (By similarity). Phosphorylates CDK2AP2 (PubMed:12944431).